TauR2 - Rhodobacterales
Rhodobacterales, RegPrecise 3

Regulator family: GntR/MocR
Regulator type: Transcription factor
Genomes: Silicibacter pomeroyi DSS-3 (5 genes); Roseovarius sp. 217 (5 genes)
Most common sites: CTGTCCCTTC-(12)-CTGTCTCTCG, CTGTCACCCG-(12)-CTGTCACTTT, CTGTCCCCTT-(12)-CTGTCCCTTC

Regulated gene orthologs, most conserved first:
- COG-MhpC (Epoxide hydrolase domain protein): 2 of 2 genomes (SPOA0376, ROS217_02030)
- COG1012 (PutA) (NAD-dependent aldehyde dehydrogenase (EC 1.2.1.3)): 2 of 2 genomes (SPOA0377, ROS217_02025)
